Riboflavin biosynthesis in Brachyspira hyodysenteriae (strain ATCC 49526 / WA1)

Class: Cofactor biosynthesis

Sub-pathway: riboflavin from 2-hydroxy-3-oxobutyl phosphate and 5-amino-6-(D-ribitylamino)uracil
Step 1 of 2: 6,7-dimethyl-8-ribityllumazine synthase, gene ribH (BHWA1_02030), UniProt C0QVI8, EC 2.5.1.78
  (2S)-2-hydroxy-3-oxobutyl phosphate + 5-amino-6-(D-ribitylamino)uracil = 6,7-dimethyl-8-(1-D-ribityl)lumazine + phosphate + 2 H2O + H(+) [RHEA:26152]
  Evidence for the pathway: by sequence model
